Possible Homo sapiens genes, matched automatically to the figure's text: APC, LCK, ZAP70, AKT1, SKP2, BATF, MTOR, FOXO1, NFATC1
Possible Mus musculus genes, matched automatically to the figure's text: Apc, Lck, Zap70, Akt1, Skp2, Batf, Mtor, Foxo1, Nfatc1

Caption: PD-1 signal inhibits T-cell receptor (TCR) signaling pathway through several different mechanisms. (a) PD-1 engagement with PD-L1 or PD-L2 ligands blocks TCR signal transmission by promoting microcluster formation and degradation of TCR. Accumulation of PD-1 within the synapse stabilizes the interaction between T cells and antigen presenting cells causing “immune paralysis” and cell motility arrest. PD-1 ligation also enhances TCR internalization and degradation by Casitas B-lymphoma (CBL)-B E3 ubiquitin ligase. (b) PD-1 signaling recruits SHP2 phosphatase to immunoreceptor tyrosine-based inhibitory motif (ITIM) and immunoreceptor tyrosine-based switch motif (ITSM). SHP2 dephosphorylates ZAP70, ERK1/2 and suppresses the phosphatidylinositide 3 kinase (PI3K)/AKT/Mammalian Target of Rapamyc from (mTOR) pathways, thus inhibiting multiple T-cell activation pathways. (c) PD-1 suppresses T-cell proliferation by blocking the transcription of Skp1/Cullin/F-box protein ubiquitin ligase (SKP2), which controls cyclin-dependent kinases (Cdks) activation. A Basic leucine transcription factor, ATF-like (BATF) is also a downstream target of PD-1 signaling that causes repression of T-cell proliferation and cytokine secretion. Besides, by inhibiting TCR signaling, PD-1 blocks IL-2 production to limit T-cell proliferation. (d) PD-1 signaling promotes FOXO1 retention in nucleus and enables Pdcd1 gene transactivation. Nuclear factor of activated T cells (NFATc1) in the absence of AP-1 interaction promotes the expression of Pdcd1 (PD-1 encoding gene). The transcription of Pdcd1 is inhibited by AKT/mTOR signaling, which promotes phosphorylation of FOXO1 and 14-3-3 docking to sequester FOXO1 molecule from the nucleus into the cytoplasm. PD-1 signaling stops the process by targeting the AKT/mTOR pathway.
Paper: T-Cell Exhaustion in Chronic Infections: Reversing the State of Exhaustion and Reinvigorating Optimal Protective Immune Responses. Alireza Saeidi, et al. Front Immunol. 2018;9:2569. PMC6237934, F1
Pathway figure: PD-1 signal inhibits T-cell receptor (TCR) signaling pathway
